MNXR198207: UDPglucose:1,2-dihydroxy-9,10-anthraquinone 2-O-beta-D-glucosyltransferase

Reaction: UDP + 1-hydroxy-2-(beta-D-glucosyloxy)-9,10-anthraquinone + H(+) = UDP-alpha-D-glucose + alizarin
Mass and charge balanced.
EC numbers: 2.4.1.103 (alizarin 2-beta-glucosyltransferase)

The same reaction in each source database:
- KEGG R03573 (UDPglucose:1,2-dihydroxy-9,10-anthraquinone 2-O-beta-D-glucosyltransferase): UDP-glucose + Alizarin <=> UDP + 1-Hydroxy-2-(beta-D-glucosyloxy)-9,10-anthraquinone
- Rhea 20677: alizarin + UDP-alpha-D-glucose = 1-hydroxy-2-(beta-D-glucosyloxy)-9,10-anthraquinone + UDP + H(+)
- ModelSEED rxn02550 (UDPglucose:1,2-dihydroxy-9,10-anthraquinone 2-O-beta-D-glucosyltransferase; 2-O-beta-D-glucosyltransferase; R03573; UDP-glucose:1,2-dihydroxy-9,10-anthraquinone 2-O-beta-D-glucosyltransferase; UDPglucose:1,2-dihydroxy-9,10-anthraquinone; alizarin 2-beta-glucosyltransferase; uridine diphosphoglucose-alizarin glucosyltransferase): UDP-glucose + Alizarin = UDP + 1-Hydroxy-2-(beta-D-glucosyloxy)-9,10-anthraquinone
- ModelSEED rxn19130 (uridine diphosphoglucose-alizarin glucosyltransferase; ALIZARIN-2-BETA-GLUCOSYLTRANSFERASE-RXN.c; UDP-glucose:1,2-dihydroxy-9,10-anthraquinone 2-O-beta-D-glucosyltransferase; alizarin 2-beta-glucosyltransferase): Alizarin + UDP-GLUCOSE = UDP + 1-Hydroxy-2-(beta-D-glucosyloxy)-9,10-anthraquinone
